Relations of Homo sapiens GNAQ in Comparative Toxicogenomics Database, through Pathway Commons
Pathway Commons computed the links between genes from records about chemicals. Many just mean that two genes share a chemical or a treatment in the cited papers.

GNAQ changes the state of BCL2L1; BRD4; CASP3 [PMID 22733540]; CASP7 [PMID 22733540]; PARP1 [PMID 26397223]; RAD51.
GNAQ controls expression of BCL2L1 [PMID 26397223]; BRCA1 [PMID 26397223]; CHST11 [PMID 36430902]; CHSY1 [PMID 36430902]; RAD51 [PMID 26397223]; WEE1 [PMID 26397223].
GNAQ has its state changed by ADIPOQ [PMID 19081562, 23665804, 27156127, 29389661, 32088792]; AKR1C3 [PMID 19010312, 20036328, 23665804, 27156127, 29389661, 32088792]; BMP15 [PMID 22366471, 23665804, 27156127, 29389661, 32088792]; BMP2 [PMID 23313114, 23665804, 27156127, 29389661, 32088792]; CGA [PMID 19501113, 20378682, 22451503, 23665804, 27156127, 29389661 and 1 more]; CGB3 [PMID 8263139, 18191855, 19368227, 20130263, 22429990, 22461451 and 5 more]; CGB5 [PMID 8263139, 18191855, 19368227, 20130263, 22429990, 22461451 and 5 more]; CGB8 [PMID 8263139, 18191855, 19368227, 20130263, 22429990, 22461451 and 5 more]; COMT [PMID 15288375, 23665804, 27156127, 29389661, 32088792]; CYP19A1 [PMID 9435150, 16024248, 16030167, 16054388, 16569475, 21259292 and 7 more]; CYP1A1 [PMID 23665804, 27156127, 29389661, 31374317, 32088792]; CYP2C19 [PMID 9714305, 23665804, 27156127, 29389661, 32088792]; ESR1 [PMID 9973260, 15231873, 16061840, 23665804, 27156127, 29389661 and 1 more]; ESRRA [PMID 20351196, 23665804, 27156127, 29389661, 32088792]; FGF8 [PMID 23665804, 27156127, 29389661, 32088792]; FGF9 [PMID 22798350, 23665804, 27156127, 29389661, 32088792]; FSHB [PMID 8263139, 17028438, 18535249, 19081562, 19501113, 22067323 and 15 more]; GDF9 [PMID 22366471, 23665804, 27156127, 29389661, 32088792]; HSD17B1 [PMID 16054388, 18855374, 23665804, 27156127, 29389661, 32088792]; HSD17B12 [PMID 16166196, 17280614, 17641292, 23665804, 27156127, 29389661 and 1 more]; HSD17B2 [PMID 16054388, 23665804, 27156127, 29389661, 32088792]; HSD17B4 [PMID 16054388, 23665804, 27156127, 29389661, 32088792]; HSD17B7 [PMID 16054388, 23665804, 27156127, 29389661, 32088792]; IGF1 [PMID 17656051, 19081562, 21239528, 21315524, 22798350, 23152920 and 5 more]; IGF2 [PMID 23665804, 24055520, 27156127, 29389661, 32088792].
GNAQ has its state changed by LHB [PMID 8263139, 19394185, 23433069, 23665804, 27156127, 29389661 and 1 more]; NAMPT [PMID 23315983, 23665804, 27156127, 29389661, 32088792]; PRL [PMID 2943108, 12650681, 23665804, 27156127, 29389661, 32088792]; SULT1E1 [PMID 23665804, 27156127, 29389661, 32088792]; TGFB1 [PMID 18635743, 23665804, 27156127, 29389661, 32088792]; TNF [PMID 16030167, 23665804, 27156127, 29389661, 32088792].
GNAQ is affected by (-)-epigallocatechin 3-gallate [PMID 22079256]; 17beta-estradiol [PMID 9973260, 15231873, 23665804, 27156127, 29389661, 32088792]; 17beta-hydroxy-17-methylestra-4,9,11-trien-3-one [PMID 28751236]; 17beta-hydroxy-5alpha-androstan-3-one [PMID 29581250]; 2-methylcholine [PMID 21179406]; 4,4'-sulfonyldiphenol [PMID 29389661, 31945527]; all-trans-retinoic acid [PMID 15498508]; aristolochic acid A [PMID 33212167]; arsenite(3-) [PMID 23974009]; benzo[a]pyrene [PMID 27901495]; benzo[a]pyrene diol epoxide I [PMID 19150397]; bisphenol A [PMID 28751236, 29389661]; carbamazepine [PMID 24752500]; cicaprost [PMID 11895442]; cisplatin [PMID 27594783]; cobalt dichloride [PMID 19320972]; coumestrol [PMID 19167446]; cyproterone acetate [PMID 28751236]; diclofenac [PMID 24752500]; ethyl methanesulfonate [PMID 23649840]; fingolimod hydrochloride [PMID 25980589]; ivermectin [PMID 32959892]; lead(0) [PMID 28903495]; leflunomide [PMID 28988120]; methyl methanesulfonate [PMID 23649840].
GNAQ is affected by potassium chromate [PMID 22079256]; sphingosine 1-phosphate [PMID 25980589]; tamibarotene [PMID 15498508]; urethane [PMID 28818685]; valproic acid [PMID 23179753, 27188386, 28001369].
GNAQ is in a complex with AR; ESR1; PTGIR.